Physiome JSim model: Comp1EnzReact4_0

MODEL NUMBER: 0275 MODEL NAME: Comp1EnzReact4 SHORT DESCRIPTION: Four sequential, first-order enzymatic reactions S <--> P with substrates binding to enzymes, and reversible product formation. END of program FIGURE: This model represents a series of single enzyme reversible reactions for the sequence:S1 <-> S2 <-> S3 <-> S4 <-> S5 as for Ado, Ino, Hx, Xa, and UA in endothelial cells
kf1 --> kpf1 --> Kd1 = kb1/kf1 S1 + E1 <-----------> E1S1 <-----------> S2 + E1 <-- kb1 <-- kpb1 Kp1 = kpb1/kpf1
Repeat this form for each, EXCEPT: The step S4 <-> S5 uses the same enzyme as does S3 <-> S4, xanthine oxidase
DETAILED DESCRIPTION: Each reaction is an enzymatic conversion of substrate, S, to product, P. After binding solute S to enzyme E to form a substrate-enzyme complex ES, there is a reaction-release event producing the product P and the free enzyme E. The model parameters can be adjusted to fit Michaelis-Menten conditions (Substrate concentrations high compared to enzyme; on/off reaction fast compared to forward reaction rate) and Briggs-Haldane conditions where the On-rate is low.
SHORTCOMINGS/GENERAL COMMENTS: The model assumes high rates of reversibility ES <--> EP, considering them as the same complex and does not define any mechanism for their interconversion.
KEY WORDS: Transport Physiology, Chemical Reaction Enzymes, Enzymatic Reaction, Single Enzyme, Reversible, Michaelis-Menten Kinetics, Briggs-Haldane Kinetics, Tutorial
RELATED MODELS: OneEnzReversible (Model 130) PGIsomerase (Model 271) Progress3.Enz (Model 268)
REFERENCES: Bassingthwaighte JB.: Enzymes and Metabolic Reactions, Chapter 10 in "Transport and Reactions in Biological Systems", Pages 7-8
REVISION HISTORY: Original Author : JBB 28dec09 derived from Model 130 Revised by : BEJ Date: 30/Dec/09 Revision: 1) Update format and correct spelling


Rules and equations
- kb2 = Kd2 * kf2
- kpb2 = kpf2 / Kp2
- Km2 = (kb2 + kpf2) / kf2
- kb4 = Kd4 * kf4
- d(S3)/dt = kpf2 * E2S2 - kpb2 * E2 * S3 + kb3 * E3S3 - kf3 * S3 * E3
- kpb4 = kpf4 / Kp4
- E2 = Etot2 - E2S2
- Km4 = (kb4 + kpf4) / kf4
- d(S5)/dt = kpf4 * E3S4 - kpb4 * E3 * S5
- d(E2S2)/dt = kf2 * S2 * E2 - kb2 * E2S2 - kpf2 * E2S2 + kpb2 * E2 * S3
- d(E3S4)/dt = kf4 * S4 * E3 - kb4 * E3S4 - kpf4 * E3S4 + kpb4 * E3 * S5
- d(Area1)/dt = E1S1 / Etot1
- d(Area2)/dt = E2S2 / Etot2
- kb3 = Kd3 * kf3
- kpb3 = kpf3 / Kp3
- Km3 = (kb3 + kpf3) / kf3
- d(Area3)/dt = E3S3 / Etot3
- d(Area4)/dt = E3S4 / Etot3
- kb1 = Kd1 * kf1
- kpb1 = kpf1 / Kp1
- Km1 = (kb1 + kpf1) / kf1
- d(S1)/dt = kb1 * E1S1 - kf1 * S1 * E1
- d(S2)/dt = kpf1 * E1S1 - kpb1 * E1 * S2 + kb2 * E2S2 - kf2 * S2 * E2
- E1 = Etot1 - E1S1
- d(E1S1)/dt = kf1 * S1 * E1 - kb1 * E1S1 - kpf1 * E1S1 + kpb1 * E1 * S2
- d(S4)/dt = kpf3 * E3S3 - kpb3 * E3 * S4 + kb4 * E3S4 - kf4 * S4 * E3
- E3 = Etot3 - E3S3 - E3S4
- d(E3S3)/dt = kf3 * S3 * E3 - kb3 * E3S3 - kpf3 * E3S3 + kpb3 * E3 * S4

Parameters
E1S1 = 0 uM; Area4 = 0 second; Area3 = 0 second; kpf4 = 0.01 1/s; Area2 = 0 second; Kd4 = 0.1 uM; kpf3 = 0.01 1/s; Area1 = 0 second; kpf2 = 0.01 1/s; Kd3 = 0.1 uM; kpf1 = 0.01 1/s; Kd2 = 0.1 uM
Kd1 = 0.1 uM; Kp4 = 1e+06 uM; Kp3 = 1e+06 uM; Kp2 = 1e+06 uM; Kp1 = 1e+06 uM; S5 = 0 uM; S4 = 0 uM; S3 = 0 uM; S2 = 0 uM; S1 = 1 uM; Etot3 = 0.1 uM; Etot2 = 0.1 uM
Etot1 = 0.1 uM; kf4 = 100 1/(uM*s); E3S4 = 0 uM; kf3 = 100 1/(uM*s); E3S3 = 0 uM; kf2 = 100 1/(uM*s); kf1 = 100 1/(uM*s); E2S2 = 0 uM